Relations between molecules in a Homo sapiens pathway from PathBank.
Pathway Commons derived these pairs by rule from the database's reactions. Any PMIDs belong to those reactions, and may not test the pair.

- ACO2 catalyses a step that precedes the step catalysed by IDH3A, IDH3B, IDH3G [PMID 1052766, 1946331, 4336621, 10419470, 10601238, 14555658 and 8 more].
- CS catalyses a step that precedes the step catalysed by ACO2 [PMID 106132, 1052766, 1946331, 6824331, 9630632, 9792662 and 10 more]; DHTKD1 [PMID 2188967, 6824331, 9727038, 9792662, 9809442, 11752427 and 4 more]; DLAT [PMID 3174635, 6824331, 9045657, 9792662, 9809442, 16049940 and 3 more]; DLD [PMID 106132, 1429740, 1542694, 2188967, 2914958, 3174635 and 24 more]; DLST [PMID 106132, 1542694, 2188967, 6824331, 8076640, 9727038 and 12 more]; PDHA1, PDHB [PMID 3174635, 6824331, 9045657, 9792662, 9809442, 9933076 and 7 more]; SUCLG1, SUCLG2 [PMID 9765291, 9933076, 13783048, 16006620].
- DHTKD1 catalyses a step that precedes the step catalysed by SUCLG1, SUCLG2.
- DLAT catalyses a step that precedes the step catalysed by CS [PMID 3174635, 6824331, 9045657, 9792662, 9809442, 16049940 and 3 more].
- DLD catalyses a step that precedes the step catalysed by CS [PMID 3174635, 6824331, 9045657, 9792662, 9809442, 9933076 and 7 more]; SUCLG1 [PMID 1542694, 8076640, 9765290, 9765291, 10727444, 11477096 and 8 more]; SUCLG2 [PMID 1542694, 8076640, 9765290, 9765291, 10727444, 11477096 and 7 more].
- DLST catalyses a step that precedes the step catalysed by SUCLG1 [PMID 1542694, 8076640, 9765290, 9765291, 10727444, 11477096 and 8 more]; SUCLG2 [PMID 1542694, 8076640, 9765290, 9765291, 10727444, 11477096 and 7 more].
- FH catalyses a step that precedes the step catalysed by MDH1 [PMID 409634, 6625603, 9933076, 15565635]; SDHA, SDHB, SDHC, SDHD [PMID 6945861, 16774737, 17111171, 17111172].
- Each of IDH3A, IDH3B, IDH3G catalyses a step that precedes the step catalysed by DHTKD1; DLD, DLST [PMID 1542694, 4336621, 10601238, 11477096, 14555658, 16737955 and 8 more].
- MDH1 catalyses a step that precedes the step catalysed by CS; FH [PMID 9933076, 15565635].
- MPC1 catalyses a step that precedes the step catalysed by DLAT, DLD, PDHA1, PDHB [PMID 4822737, 11945601, 12651851, 21908116, 22628558, 25748677 and 5 more]; PC [PMID 4822737, 4826475, 9585002, 9597748, 10229653, 11945601 and 14 more].
- PC catalyses a step that precedes the step catalysed by CS [PMID 106132, 4826475, 6548474, 6824331, 9585002, 9597748 and 13 more]; MDH1.
- Each of PDHA1, PDHB catalyses a step that precedes the step catalysed by CS [PMID 3174635, 6824331, 9045657, 9792662, 9809442, 9933076 and 7 more].
- Each of SDHA, SDHB, SDHC, SDHD catalyses a step that precedes the step catalysed by FH [PMID 6945861, 8200987, 8682198, 14249115, 14946179, 15652751 and 15 more]; SUCLG1, SUCLG2 [PMID 6945861, 9765291].
- SUCLG1 catalyses a step that precedes the step catalysed by DHTKD1 [PMID 2188967, 9727038, 9765290, 9765291, 10727444, 11752427 and 6 more]; DLAT [PMID 3174635, 9045657, 9765290, 9765291, 10727444, 13181903 and 5 more]; DLD [PMID 1429740, 1542694, 2188967, 2914958, 3174635, 7918575 and 23 more]; DLST [PMID 1542694, 2188967, 8076640, 9727038, 9765290, 9765291 and 13 more]; PDHA1, PDHB [PMID 3174635, 9045657, 9765290, 9765291, 10727444, 12372595 and 8 more]; SDHA, SDHB, SDHC, SDHD [PMID 6945861, 8682198, 9765290, 9765291, 10727444, 13181903 and 17 more].
- SUCLG2 catalyses a step that precedes the step catalysed by DHTKD1 [PMID 2188967, 9727038, 9765290, 9765291, 10727444, 11752427 and 5 more]; DLAT [PMID 3174635, 9045657, 9765290, 9765291, 10727444, 13181903 and 4 more]; DLD [PMID 1429740, 1542694, 2188967, 2914958, 3174635, 7918575 and 22 more]; DLST [PMID 1542694, 2188967, 8076640, 9727038, 9765290, 9765291 and 12 more]; PDHA1, PDHB [PMID 3174635, 9045657, 9765290, 9765291, 10727444, 12372595 and 7 more]; SDHA, SDHB, SDHC, SDHD [PMID 6945861, 8682198, 9765290, 9765291, 10727444, 13181903 and 16 more].
- Each of QH2, FADH2 is consumed under control of SDHA, SDHB, SDHC, SDHD.
- Coenzyme A is consumed under control of DHTKD1, DLAT, DLD, DLST, PDHA1, PDHB, SUCLG1, SUCLG2.
- acetyl-CoA is consumed under control of CS.
- Each of hydron, NAD(+), NADH is consumed under control of MDH1.
- succinyl-CoA is consumed under control of SUCLG1, SUCLG2.
- ATP is consumed under control of PC.
- succinic acid is consumed under control of SDHA, SDHB, SDHC, SDHD, SUCLG1, SUCLG2.
- FAD is consumed under control of SDHA, SDHB, SDHC, SDHD [PMID 6945861].
- hydrogencarbonate is consumed under control of PC [PMID 4826475, 6548474, 9585002, 9597748, 10229653, 12437512 and 4 more].
- fumaric acid is consumed under control of FH, SDHA, SDHB, SDHC, SDHD.
- oxaloacetic acid is consumed under control of CS, MDH1.
- Each of citric acid, cis-aconitic acid is consumed under control of ACO2.
- (S)-malic acid is consumed under control of FH, MDH1.
- isocitric acid is consumed under control of ACO2, IDH3A, IDH3B, IDH3G.
- 2-oxoglutaric acid is consumed under control of DHTKD1, DLD, DLST.
- pyruvic acid is consumed under control of DLAT, DLD, PC, PDHA1, PDHB.
- coenzyme Q10 is consumed under control of SDHA, SDHB, SDHC, SDHD [PMID 8682198, 14249115, 14946179, 15652751, 15987702, 16143825 and 7 more].
- Each of QH2, FADH2 is used to produce FAD, coenzyme Q10, succinic acid.
- Coenzyme A is used to produce acetyl-CoA, succinyl-CoA.
- acetyl-CoA is used to produce Coenzyme A, citric acid.
- Each of hydron, NADH is used to produce (S)-malic acid, NAD(+).
- succinyl-CoA is used to produce Coenzyme A, succinic acid.
- Each of ATP, hydrogencarbonate is used to produce ADP, oxaloacetic acid, phosphate(3-).
- succinic acid is used to produce FADH2, QH2, fumaric acid, succinyl-CoA.
- NAD(+) is used to produce NADH, hydron, oxaloacetic acid.
- Each of FAD, coenzyme Q10 is used to produce FADH2, QH2, fumaric acid.
- fumaric acid is used to produce (S)-malic acid, FAD, coenzyme Q10, succinic acid.
- oxaloacetic acid is used to produce (S)-malic acid, Coenzyme A, NAD(+), citric acid.
- citric acid is used to produce cis-aconitic acid.
- (S)-malic acid is used to produce NADH, fumaric acid, hydron, oxaloacetic acid.
- isocitric acid is used to produce 2-oxoglutaric acid, cis-aconitic acid.
- 2-oxoglutaric acid is used to produce succinyl-CoA.
- cis-aconitic acid is used to produce citric acid, isocitric acid.
- pyruvic acid is used to produce ADP, acetyl-CoA, oxaloacetic acid, phosphate(3-).
- ACO2 controls production of cis-aconitic acid, citric acid, isocitric acid.
- CS controls production of Coenzyme A, citric acid.
- Each of DHTKD1, DLST controls production of succinyl-CoA.
- Each of DLAT, PDHA1, PDHB controls production of acetyl-CoA.
- DLD controls production of acetyl-CoA, succinyl-CoA.
- FH controls production of (S)-malic acid, fumaric acid.
- Each of IDH3A, IDH3B, IDH3G controls production of 2-oxoglutaric acid.
- MDH1 controls production of (S)-malic acid, NAD(+), NADH, hydron, oxaloacetic acid.
- PC controls production of ADP, oxaloacetic acid, phosphate(3-).
- Each of SDHA, SDHB, SDHC, SDHD controls production of FADH2, QH2, coenzyme Q10, fumaric acid, succinic acid; FAD [PMID 6945861].
- Each of SUCLG1, SUCLG2 controls production of Coenzyme A, succinic acid, succinyl-CoA.
- QH2 reacts with FADH2, fumaric acid.
- Coenzyme A reacts with 2-oxoglutaric acid, pyruvic acid, succinic acid.
- Each of acetyl-CoA, NADH reacts with oxaloacetic acid.
- hydron reacts with NADH, oxaloacetic acid.
- succinyl-CoA reacts with phosphate(3-).
- ATP reacts with hydrogencarbonate, pyruvic acid.
- succinic acid reacts with FAD, coenzyme Q10.
- NAD(+) reacts with (S)-malic acid.
- FAD reacts with coenzyme Q10.
- hydrogencarbonate reacts with pyruvic acid.
- FADH2 reacts with fumaric acid.
- MPC1 controls transport of the chemical pyruvic acid.
- Found in complexes with one another: DLAT, DLD, PDHA1, PDHB [PMID 11752427, 11795479, 14681455, 16436377, 19081061, 19240034 and 2 more].
- Found in complexes with one another: DHTKD1, DLD, DLST [PMID 29211711].
- Found in complexes with one another: SDHA, SDHB, SDHC, SDHD [PMID 11803021, 14681455, 30030361].
- Found in complexes with one another: IDH3A, IDH3B, IDH3G [PMID 14555658, 14681455, 28098230, 28139779].
- Found in complexes with one another: SUCLG1, SUCLG2 [PMID 14681455, 15234968, 32627745].

Genes (21): ACO2, CS, DHTKD1, DLAT, DLD, DLST, FH, IDH3A, IDH3B, IDH3G, MDH1, MPC1, PC, PDHA1, PDHB, SDHA, SDHB, SDHC, SDHD, SUCLG1, SUCLG2
Small molecules (23): (S)-malic acid; 2-oxoglutaric acid; ADP; ATP; Coenzyme A; FAD; FADH2; NAD(+); NADH; QH2; acetyl-CoA; cis-aconitic acid; citric acid; coenzyme Q10; fumaric acid; hydrogencarbonate; hydron; isocitric acid; oxaloacetic acid; phosphate(3-); pyruvic acid; succinic acid; succinyl-CoA

Pathway: Fumarase Deficiency